Drug: Varespladib methyl (USAN)
KEGG drug D08221

Properties:
- Formula: C22H22N2O5
- Exact mass: 394.1529
- Mol weight: 394.42

Efficacy:
- Antidyslipidemia, Secretory phospholipase A2 (sPLA2) inhibitor

Targets:
- PLA2G7 (LP-PLA2)

Pathways of the targets:
- Ether lipid metabolism (hsa00565)

Classification:
- Target-based classification of drugs > Enzymes > Hydrolases (EC3) > Carboxylic-ester hydrolases > PLA2G7 (LP-PLA2)

Comment:
- Treatment of dyslipidemia
- Chemical structure group: DG01394

Cross-references:
- CAS: 172733-08-3
- PubChem: 96024909
- ChEBI: 192805
- LigandBox: D08221
